# CEACAM5
Organism: Homo sapiens
Protein name: Cell adhesion molecule CEACAM5

Receptors in cell-cell communication lists:
- CD1D (Antigen-presenting glycoprotein CD1d): listed by CellPhoneDB v5, CellTalkDB, Cellinker (via LIANA), ConnectomeDB2025, ICELLNET v2, LRdb, connectomeDB2020; Adhesion by CEAM; adhesion-adhesion; HLA recognition; plasma membrane ligand; PMID 24104458
- CD8A (T-cell surface glycoprotein CD8 alpha chain): listed by CellPhoneDB v5, ConnectomeDB2025, ICELLNET v2, LIANA consensus, LRdb, NicheNet v2, connectomeDB2020; Adhesion by CEAM; adhesion-adhesion; plasma membrane ligand; PMID 24104458
- CEACAM1 (Cell adhesion molecule CEACAM1): listed by CellPhoneDB v5, ConnectomeDB2025, LRdb, NicheNet v2; Adhesion by CEAM; adhesion-adhesion; PMID 24987108, 15905509
- CEACAM6 (Cell adhesion molecule CEACAM6): listed by CellChatDB v2, CellPhoneDB v5, NicheNet v2, OmniPath ligrecextra; CEACAM signalling; cell-cell contact; Adhesion by CEAM; adhesion-adhesion; PMID 21982860
- CEACAM3 (Cell adhesion molecule CEACAM3): listed by Cellinker (via LIANA), NicheNet v2
- CEACAM7 (Cell adhesion molecule CEACAM7): listed by Cellinker (via LIANA), NicheNet v2
- CEACAM8 (Cell adhesion molecule CEACAM8): listed by Cellinker (via LIANA), NicheNet v2
- LRP8 (Low-density lipoprotein receptor-related protein 8): listed by Cellinker (via LIANA), NicheNet v2
- CEACAM5 (Cell adhesion molecule CEACAM5): listed by NicheNet v2